MNXR105429: ATP-binding Cassette (ABC)

Reaction: H(+) (MNXM1) [side 1] + ADP (MNXM40333) [side 1] + glycochenodeoxycholate (MNXM732862) [side 2] + phosphate (MNXM9) [side 1] = ATP (MNXM3) [side 1] + glycochenodeoxycholate (MNXM732862) [side 1] + H2O (WATER) [side 1]
Mass and charge balanced. Transport between compartments.
Compounds:
- H(+) (MNXM1; mnx:PROTON), H, charge 1, SMILES [H+]
- ADP (MNXM40333; chebi:456216), C10H12N5O10P2, charge -3, SMILES NC1=NC=NC2=C1N=CN2[C@@H]1O[C@H](COP(=O)([O-])OP(=O)([O-])[O-])[C@@H](O)[C@H]1O
- glycochenodeoxycholate (MNXM732862; chebi:36252), C26H42NO5, charge -1, SMILES C[C@H](CCC(=O)NCC(=O)[O-])[C@H]1CC[C@H]2[C@@H]3[C@H](O)C[C@@H]4C[C@H](O)CC[C@]4(C)[C@H]3CC[C@]12C
- phosphate (MNXM9; chebi:43474), HO4P, charge -2, SMILES [H]OP(=O)([O-])[O-]
- ATP (MNXM3; chebi:30616), C10H12N5O13P3, charge -4, SMILES NC1=NC=NC2=C1N=CN2[C@@H]1O[C@H](COP(=O)([O-])OP(=O)([O-])OP(=O)([O-])[O-])[C@@H](O)[C@H]1O
- H2O (WATER; mnx:WATER), H2O, charge 0, SMILES [H]O[H]
EC numbers: 3.A.1.201.2

The same reaction in each source database:
- BiGG r1026 (ATP-binding Cassette (ABC)): ADP C10H12N5O10P2 [cytosol] + H+ [cytosol] + Phosphate [cytosol] + Chenodeoxyglycocholate [extracellular] = ATP C10H12N5O13P3 [cytosol] + H2O H2O [cytosol] + Chenodeoxyglycocholate [cytosol]
